iIT341: Thiamin Biosynthesis
Organism: Helicobacter pylori 26695
4 reactions and 4 genes.

reaction | equation | compartment | EC | gene rule | PMID
Phosphomethylpyrimidine kinase | 4-Amino-2-methyl-5-phosphomethylpyrimidine + ATP -> 2-Methyl-4-amino-5-hydroxymethylpyrimidine diphosphate + ADP | cytosol | 2.7.4.7 | HP0844 | -
Thiamine-phosphate diphosphorylase | 2-Methyl-4-amino-5-hydroxymethylpyrimidine diphosphate + 4-Methyl-5-(2-phosphoethyl)-thiazole + H+ -> Diphosphate + Thiamin monophosphate | cytosol | 2.5.1.3 | thiE [HP0843] | -
THZSN | L-Cysteine + 1-deoxy-D-xylulose + L-Tyrosine -> 4-Hydroxy-benzyl alcohol + 4-Methyl-5-(2-hydroxyethyl)-thiazole + CO2 + H2O + H+ + Ammonium + Pyruvate | cytosol | - | HP0814 | -
Hydroxyethylthiazole kinase | 4-Methyl-5-(2-hydroxyethyl)-thiazole + ATP -> 4-Methyl-5-(2-phosphoethyl)-thiazole + ADP + H+ | cytosol | 2.7.1.50 | HP0845 | -